Paladin is a phosphoinositide phosphatase regulating endosomal VEGFR2 signalling and angiogenesis.
Source: Biofactoid, through Pathway Commons. Organism: Homo sapiens.
Genes (5): EEA1, KDR, MAPK1, MAPK3, PALD1
Small molecules (1): phosphatidylethanolamine 42:1
The pairs below are inferred automatically from reactions and complexes. Any citations are for those, not for the pair itself.

Network:
phosphatidylethanolamine 42:1 affects EEA1, KDR, MAPK1, MAPK3, PALD1.
Each of EEA1, KDR, PALD1 changes the state of MAPK1, MAPK3.
Found in complexes with one another: EEA1, KDR, PALD1.